# CREM (cAMP responsive element modulator)

Organism: Homo sapiens
Source: CollecTRI
Content: signed transcription factor to target gene interactions collected from curated and text-mined resources

Activated targets (4):
- IL2 (interleukin 2): CytReg, DoRothEA-A, ExTRI, HTRI, SIGNOR, TRRUST; PMID 10586058, 11238674, 12370343, 12626549, 15322221, 15841182, 17056544, 17237447, 21976679, 22942433, 23019580, 23124208 and 2 more
- IFNG (interferon gamma): CytReg, ExTRI; PMID 9545284
- ACE (angiotensin I converting enzyme): ExTRI, TRRUST; PMID 8901568
- IL4 (interleukin 4): CytReg; PMID 9545284

Repressed targets (21):
- TNF (tumor necrosis factor): CytReg, ExTRI, GEREDB; PMID 17579082, 20018859, 22586041, 9545284
- NGF (nerve growth factor): ExTRI, GEREDB; PMID 17059558, 9395245
- FSHB (follicle stimulating hormone subunit beta): ExTRI, GEREDB, NTNU curated; PMID 10209256, 20008557, 21659477
- CRABP2 (cellular retinoic acid binding protein 2): ExTRI, GEREDB; PMID 20228061
- ADRB1 (adrenoceptor beta 1): ExTRI, NTNU curated; PMID 8764572
- CYP19A1 (cytochrome P450 family 19 subfamily A member 1): GEREDB; PMID 14656211, 16946004
- DUSP4 (dual specificity phosphatase 4): TRRUST; PMID 21325296
- FOS (Fos proto-oncogene, AP-1 transcription factor subunit): ExTRI, TRRUST; PMID 15322221, 17056544, 17185632, 21757709
- CYP51A1 (cytochrome P450 family 51 subfamily A member 1): ExTRI, GEREDB; PMID 18775413
- TH (tyrosine hydroxylase): ExTRI, GEREDB, TRRUST; PMID 10660577, 11108136, 11438978, 20367754, 8810303
- CREB1 (cAMP responsive element binding protein 1): ExTRI, NTNU curated, TRRUST; PMID 11988318, 18784739, 9806361
- BCL2 (BCL2 apoptosis regulator): ExTRI, GEREDB; PMID 12791704
- PDE3A (phosphodiesterase 3A): GEREDB; PMID 16186489
- CD247 (CD247 molecule): DoRothEA-A, ExTRI, HTRI, TRRUST; PMID 16237091
- JUN (Jun proto-oncogene, AP-1 transcription factor subunit): GEREDB; PMID 9517483
- DUSP1 (dual specificity phosphatase 1): TRRUST; PMID 21325296
- CCNA2 (cyclin A2): ExTRI, GEREDB, TRRUST; PMID 15024072, 15752744, 7760825, 9280058
- CCND1 (cyclin D1): ExTRI, NTNU curated; PMID 17185632, 22488648
- G6PD (glucose-6-phosphate dehydrogenase): TRRUST; PMID 17273168
- GSTP1 (glutathione S-transferase pi 1): GEREDB; PMID 20063885
- FASLG (Fas ligand): ExTRI, NTNU curated, TRRUST; PMID 11754361

Targets with no sign in the literature, counted as activated by default (63):
- AANAT (aralkylamine N-acetyltransferase): ExTRI, GEREDB; PMID 10949537, 20849936
- BRAF (B-Raf proto-oncogene, serine/threonine kinase): ExTRI; PMID 18202121
- CD8B (CD8 subunit beta): ExTRI; PMID 24047902, 24297179
- IL5RA (interleukin 5 receptor subunit alpha): ExTRI, TRRUST; PMID 9742933
- APRT (adenine phosphoribosyltransferase): ExTRI; PMID 10628749, 17227776, 8735279
- CCL4 (C-C motif chemokine ligand 4): CytReg, ExTRI, TRRUST; PMID 16443828
- CALM1 (calmodulin 1): ExTRI; PMID 11050006
- CCK (cholecystokinin): ExTRI; PMID 15272051
- SYK (spleen associated tyrosine kinase): ExTRI; PMID 21953500
- MC2R (melanocortin 2 receptor): ExTRI, TRRUST; PMID 17712720
- CSF2 (colony stimulating factor 2): CytReg, GEREDB; PMID 9545284
- CRH (corticotropin releasing hormone): ExTRI; PMID 15843609, 16451219, 19543827
- CD8A (CD8 subunit alpha): ExTRI; PMID 24297179
- CCNA1 (cyclin A1): TRRUST; PMID 7760825
- FSHR (follicle stimulating hormone receptor): ExTRI; PMID 11223181, 7479863
- LHB (luteinizing hormone subunit beta): ExTRI; PMID 14656211
- PTH (parathyroid hormone): ExTRI; PMID 16059773, 18460422
- LDHC (lactate dehydrogenase C): TRRUST; PMID 9510963
- CREM (cAMP responsive element modulator): ExTRI; PMID 12370343, 17526487, 18180303, 19016003, 22281835, 8592516, 8943074, 9280058, 9597751
- PCK1 (phosphoenolpyruvate carboxykinase 1): ExTRI; PMID 11092886, 7642572
- ABCC8 (ATP binding cassette subfamily C member 8): ExTRI; PMID 22509362
- ZAP70 (zeta chain of T cell receptor associated protein kinase 70): TRRUST; PMID 16237091
- PTGER2 (prostaglandin E receptor 2): ExTRI; PMID 22531917
- GAST (gastrin): ExTRI; PMID 10660591, 17185632
- GJD2 (gap junction protein delta 2): ExTRI; PMID 18073214
- CISH (cytokine inducible SH2 containing protein): ExTRI; PMID 16443828
- NR3C1 (nuclear receptor subfamily 3 group C member 1): GEREDB; PMID 9259052
- MYD88 (MYD88 innate immune signal transduction adaptor): ExTRI; PMID 22586041
- PGK2 (phosphoglycerate kinase 2): ExTRI; PMID 17875925
- PSMA4 (proteasome 20S subunit alpha 4): ExTRI; PMID 14534319
- PRKACA (protein kinase cAMP-activated catalytic subunit alpha): ExTRI; PMID 12533437, 18721873
- GPX4 (glutathione peroxidase 4): ExTRI, GEREDB, TRRUST; PMID 15225122
- STAR (steroidogenic acute regulatory protein): ExTRI, NTNU curated, TRRUST; PMID 15550512, 19150388, 22253417
- NFATC1 (nuclear factor of activated T cells 1): ExTRI; PMID 21262800
- PLAT (plasminogen activator, tissue type): TRRUST; PMID 9851700
- IL17A (interleukin 17A): ExTRI; PMID 22025620, 23019580, 23124208
- TSHR (thyroid stimulating hormone receptor): ExTRI; PMID 7568187
- ADRA1D (adrenoceptor alpha 1D): ExTRI; PMID 18180303
- VDR (vitamin D receptor): ExTRI; PMID 12198242
- CELA2A (chymotrypsin like elastase 2A): ExTRI; PMID 14754893
- CREBBP (CREB binding lysine acetyltransferase): ExTRI; PMID 11988318
- SLC5A5 (solute carrier family 5 member 5): ExTRI, GEREDB, TRRUST; PMID 18202121, 22510021
- ACR (acrosin): TRRUST; PMID 11500964
- CHGA (chromogranin A): ExTRI; PMID 17340624
- BGLAP (bone gamma-carboxyglutamate protein): ExTRI; PMID 18460422
- HMGCR (3-hydroxy-3-methylglutaryl-CoA reductase): ExTRI; PMID 18775413
- TBP (TATA-box binding protein): TRRUST; PMID 10409662
- PTPRC (protein tyrosine phosphatase receptor type C): ExTRI; PMID 8114765
- CREB3L4 (cAMP responsive element binding protein 3 like 4): ExTRI; PMID 16595651
- THOP1 (thimet oligopeptidase 1): GEREDB; PMID 12911328
- ACOT7 (acyl-CoA thioesterase 7): TRRUST; PMID 16687568
- CAMK4 (calcium/calmodulin dependent protein kinase IV): ExTRI; PMID 7493991, 7799965, 9238860
- ETV3 (ETS variant transcription factor 3): ExTRI, NTNU curated; PMID 14754893
- TESK1 (testis associated actin remodelling kinase 1): ExTRI; PMID 9469938
- TAF4 (TATA-box binding protein associated factor 4): ExTRI, TRRUST; PMID 10409662
- AGTR1 (angiotensin II receptor type 1): ExTRI; PMID 11108142
- NOTCH1 (notch receptor 1): ExTRI; PMID 23124208
- CD86 (CD86 molecule): ExTRI; PMID 19299714
- PRL (prolactin): ExTRI; PMID 8994192
- INS (insulin): ExTRI, GEREDB; PMID 10409662, 11016452, 14534319, 22552298, 9918792
- LIPE (lipase E, hormone sensitive type): ExTRI; PMID 10092610
- PER1 (period circadian regulator 1): ExTRI; PMID 20849936, 23443664
- AGTRAP (angiotensin II receptor associated protein): ExTRI; PMID 11108142
